Curated chemical-gene interactions, Comparative Toxicogenomics Database
Organism: Gallus gallus

Interactions in context:
- the compound inhibits the reaction [[6-fluorotestosterone co-treated with Norgestrel] binds to and results in increased activity of AR protein] (PMID 33049310)
- the compound binds to and results in increased activity of ESR1 protein (PMID 33049310)

Compound: Equilin (MeSH D004857)
